Organism: Escherichia coli K-12 MG1655
Source: RegulonDB 14.5
Location: 3405436-3407266, forward strand
Promoter sequences: the transcription start is the capital letter

Genes in order:
1. accB (b3255): biotin carboxyl carrier protein
2. accC (b3256): biotin carboxylase

Transcription units:
- accB, accC, from promoter accBp2, start -264 from accB, sequence cttccctgataagaccagtatttagctgccaattgctacgaaatcgttataatgtgcgacCtcgtcctccctgacgcagtt; activated by FadR; ends at a mapped terminator. Weak evidence, PMID 25802297, 8226664, 31964733.
- accB, accC, from promoter accBp1 (sigma70), start -296 from accB, sequence tgaaggttatttacatgttagctgttgattatcttccctgataagaccagtatttagctgCcaattgctacgaaatcgtta; repressed by AccB; ends at a mapped terminator. Weak evidence, PMID 1358874, 7678242, 31964733, 14594796.

Operon: accBC
